Organism: Streptococcus sanguinis (strain SK36)

Member: Glycogen synthase, gene glgA (SSA_0778), UniProt A3CM04, EC 2.4.1.21
  [(1->4)-alpha-D-glucosyl](n) + ADP-alpha-D-glucose = [(1->4)-alpha-D-glucosyl](n+1) + ADP + H(+) [RHEA:18189]
  Function: Synthesizes alpha-1,4-glucan chains using ADP-glucose.
  Evidence for the pathway: by sequence model
Member: 1,4-alpha-glucan branching enzyme GlgB, gene glgB (SSA_0775), UniProt A3CM01, EC 2.4.1.18
  Transfers a segment of a (1->4)-alpha-D-glucan chain to a primary hydroxy group in a similar glucan chain.
  Function: Catalyzes the formation of the alpha-1,6-glucosidic linkages in glycogen by scission of a 1,4-alpha-linked oligosaccharide from growing alpha-1,4-glucan chains and the subsequent attachment of the oligosaccharide to the alpha-1,6 position.
  Evidence for the pathway: by sequence model
Member: Glucose-1-phosphate adenylyltransferase, gene glgC (SSA_0776), UniProt A3CM02, EC 2.7.7.27
  alpha-D-glucose 1-phosphate + ATP + H(+) = ADP-alpha-D-glucose + diphosphate [RHEA:12120]
  Evidence for the pathway: by sequence model

Pathway: glycogen biosynthesis (glycan biosynthesis) in Streptococcus sanguinis (strain SK36).
